10 reactions in ModelSEED biochemistry, ordered through shared intermediates.

1. unnamed reaction (rxn43675): O2 + beta-Carotene + Donor-H2 <=> H2O + Acceptor + 4-hydroxy-beta,beta-carotene
2. unnamed reaction (rxn44383): O2 + 2 H+ + 2 Reduced-ferredoxins + 4-hydroxy-beta,beta-carotene <=> H2O + 4,4'-dihydro-beta,beta-carotene + 2 Oxidized-ferredoxins
3. isozeaxanthin desaturase (rxn41036): Acceptor + 4,4'-dihydro-beta,beta-carotene <=> Donor-H2 + 3,4-didehydroisozeaxanthin. EC 1.3.99.-
4. 3,4-didehydroisoxanthin desaturase (rxn47378): Acceptor + 3,4-didehydroisozeaxanthin <=> 3,4,3',4'-tetradehydroisozeaxanthin + Donor-H2
5. unnamed reaction (rxn41370): 3,4,3',4'-tetradehydroisozeaxanthin + Donor-H2 <=> Acceptor + 4'-hydroxyechinenone
6. unnamed reaction (rxn43265): Acceptor + 4'-hydroxyechinenone <=> Canthaxanthin + Donor-H2
7. RXN-8186.c (rxn24671): O2 + Canthaxanthin + Donor-H2 <=> H2O + Adonirubin + Acceptor. EC 1.14.99.-
8. RXN-8187.c (rxn24672): O2 + Adonirubin + Donor-H2 <=> H2O + Acceptor + 3,3'-dihydroxy-4,4'-diketo-beta,beta-carotene. EC 1.14.99.-
9. unnamed reaction (rxn47510): O2 + 2 H+ + Canthaxanthin + 2 Reduced-ferredoxins <=> H2O + Adonirubin + 2 Oxidized-ferredoxins
10. unnamed reaction (rxn47698): O2 + 2 H+ + Adonirubin + 2 Reduced-ferredoxins <=> H2O + 3,3'-dihydroxy-4,4'-diketo-beta,beta-carotene + 2 Oxidized-ferredoxins

Name of this MetaCyc pathway: astaxanthin biosynthesis (flowering plants)
Classes: C40 Carotenoid Biosynthesis; Tetraterpenoid Biosynthesis; Carotenoid Biosynthesis; Terpenoid Biosynthesis; Secondary Metabolite Biosynthesis